Curated chemical-gene interactions, Comparative Toxicogenomics Database
Organism: Bos taurus

The compound results in increased activity of protein:
- CASP3 (PMID 16581899)

Interactions in context:
- Hydrocortisone inhibits the reaction [the compound results in increased activity of CASP3 protein] (PMID 16581899)

Effects on cell and tissue processes:
- the compound results in increased apoptotic DNA fragmentation, in Endothelium, Vascular, Cells, Cultured (PMID 16581899)
- the compound results in increased apoptotic process, in Endothelium, Vascular, Cells, Cultured (PMID 16581899)

Compound: Cytarabine (MeSH D003561)
